Transport systems of one family in the Transporter Classification Database (Putative transport proteins).

Substrates: peptide
Proteins: capB (P19580) - Capsule biosynthesis protein CapB - Bacillus anthracis; capA (P19579) - Capsule biosynthesis protein CapA - Bacillus anthracis; capC (P19581) - Capsule biosynthesis protein CapC - Bacillus anthracis; pXO2-54 (Q9RMX8) - Uncharacterized protein pXO2-54/BXB0062/GBAA_pXO2_0062 - Bacillus anthracis; WP_063221028.1

Name of this entry: The gamma-glutamyl capsular envelope complex (ggcec) family (TC 9.B.471).